A biochemical reaction

[Equation]
(R)-2-Hydroxyacid + NADP+ <=> 2-Oxo acid + NADPH + H+

[Compounds]
- NADPH (C00005, C21H30N7O17P3)
- NADP+ (C00006, C21H29N7O17P3)
- H+ (C00080, H)
- 2-Oxo acid (C00161, C2HO3R)
- (R)-2-Hydroxyacid (C02489, C2H3O3R)

[Substrate-product pairs]
- NADPH / NADP+ (RC00001)
- 2-Oxo acid / (R)-2-Hydroxyacid (RC00501)

This reaction is (R)-2-hydroxycarboxylate:NADP+ oxidoreductase.
KEGG reaction R10528

[Enzymes]
- D-2-hydroxyacid dehydrogenase (NADP+) (EC 1.1.1.272)

[Orthologs]
- D-2-hydroxyacid dehydrogenase (NADP+) (ddh, K17064)

[Comment]
- general reaction

[Cross-references]
- RHEA: 35738
